Organism: Homo sapiens

Regulation collected from pathway and interaction resources:
1. CBL (E3 ubiquitin-protein ligase CBL) inhibits [this gene product] [TCRcuration; PMID 15790353, 16107703, 17722974, 22315502, 23109003, 8080844]
2. CBLB (E3 ubiquitin-protein ligase CBL-B) inhibits [this gene product] [TCRcuration; PMID 10488096, 11526404, 15032589, 21780115, 22880054, 23109003]
3. CD28 (T-cell-specific surface glycoprotein CD28) acts on [this gene product] [TCRcuration; PMID 15790353, 16107703, 17722974, 22315502, 23109003, 8080844]
4. FGR (Tyrosine-protein kinase Fgr) acts on [this gene product] [TCRcuration; PMID 10488096, 11526404, 15032589, 21780115, 22880054, 23109003]
5. HCK (Tyrosine-protein kinase HCK) acts on [this gene product] [TCRcuration; PMID 10488096, 11526404, 15032589, 21780115, 22880054, 23109003]
6. LYN (Tyrosine-protein kinase Lyn) acts on [this gene product] [TCRcuration; PMID 10488096, 11526404, 15032589, 21780115, 22880054, 23109003]
7. PTPN11 (Tyrosine-protein phosphatase non-receptor type 11) inhibits [this gene product] [TCRcuration; PMID 15790353, 16107703, 17722974, 22315502, 23109003, 8080844]
8. PTPN6 (Tyrosine-protein phosphatase non-receptor type 6) inhibits [this gene product] [TCRcuration; PMID 10488096, 11526404, 15032589, 21780115, 22880054, 23109003]
9. SRC (Proto-oncogene tyrosine-protein kinase Src) acts on [this gene product] [TCRcuration; PMID 10488096, 11526404, 15032589, 21780115, 22880054, 23109003]
10. LCK (Tyrosine-protein kinase Lck) acts on [this gene product] [TCRcuration; PMID 10488096, 11526404, 15032589, 23109003]
11. LAT (Linker for activation of T-cells family member 1) acts on [this gene product] [TCRcuration; PMID 14696041, 19132916, 23109003]
12. GNB5 (Guanine nucleotide-binding protein subunit beta-5) acts on [this gene product] [TCRcuration; PMID 17169327, 23109003]
13. GNG4 (Guanine nucleotide-binding protein G(I)/G(S)/G(O) subunit gamma-4) acts on [this gene product] [TCRcuration; PMID 17169327, 23109003]

NetPath pathways: Alpha6 Beta4 Integrin; Androgen receptor (AR); B cell receptor (BCR); Brain-derived neurotrophic factor (BDNF); Epidermal growth factor receptor (EGFR); Gastrin; Interleukin-1 (IL-1); Interleukin-11 (IL-11); Interleukin-2 (IL-2); Interleukin-3 (IL-3); Interleukin-4 (IL-4); Interleukin-5 (IL-5); Interleukin-6 (IL-6); Kit Receptor; Leptin; Notch; Prolactin; Receptor activator of nuclear factor kappa-B ligand (RANKL); T Cell Receptor (TCR); Thyroid-stimulating hormone (TSH); Transforming growth factor beta (TGF-beta) receptor; Tumor necrosis factor (TNF) alpha
SignaLink pathways: Hedgehog; Toll-like receptor

Target: PIK3R2
Identifier: Q96EV4